Pathway: CTP biosynthesis via de novo pathway
Organism: Yersinia pestis bv. Antiqua (strain Antiqua)

Class: Pyrimidine metabolism

Sub-pathway: UDP from UMP (UMPK route)
Step 1 of 1: Uridylate kinase, gene pyrH (YPA_0522), UniProt Q1CAN2, EC 2.7.4.22
  UMP + ATP = UDP + ADP [RHEA:24400]
  Regulation: Allosterically activated by GTP. Inhibited by UTP.
  Location: Cytoplasm
  Function: Catalyzes the reversible phosphorylation of UMP to UDP.
  Evidence for the pathway: by sequence model

Sub-pathway: CTP from UDP
Step 2 of 2: CTP synthase, gene pyrG (YPA_2875), UniProt Q1C3Y5, EC 6.3.4.2
  UTP + L-glutamine + ATP + H2O = CTP + L-glutamate + ADP + phosphate + 2 H(+) [RHEA:26426]
  L-glutamine + H2O = L-glutamate + NH4(+) [RHEA:15889]
  UTP + NH4(+) + ATP = CTP + ADP + phosphate + 2 H(+) [RHEA:16597]
  Regulation: Allosterically activated by GTP, when glutamine is the substrate; GTP has no effect on the reaction when ammonia is the substrate. The allosteric effector GTP functions by stabilizing the protein conformation that binds the tetrahedral intermediate(s) formed during glutamine hydrolysis. Inhibited by the product CTP, via allosteric rather than competitive inhibition.
  Function: Catalyzes the ATP-dependent amination of UTP to CTP with either L-glutamine or ammonia as the source of nitrogen. Regulates intracellular CTP levels through interactions with the four ribonucleotide triphosphates.
  Evidence for the pathway: by sequence model
